Pathway figure: Long COVID: A proposed hypothesis-driven model of viral persistence for the pathophysiology of the syndrome
Paper: Long COVID: A proposed hypothesis-driven model of viral persistence for the pathophysiology of the syndrome. Danilo Buonsenso, et al. Allergy Asthma Proc. 2022 May;43(3):187-193. PMC9106095, F3
Text mining of the figure suggests these Homo sapiens genes: IKBKG, IKBKB, PES1, CCL2, TNF, IL4, IL1B, CHUK, IKBKE, TBK1, CXCL10, CD40, ARHGEF7, ASCC1, H3P40

Caption: Schematic representation of the NF-κB signaling pathway during healthy and COVID-19 conditions in association with the production of proinflammatory factors. (A) The NF-κB signaling pathway during usual conditions, showing the sequential effects of phosphorylation and the usual production of proinflammatory cytokines. (B) The NF-κB signaling pathway during COVID-19 infection, showing the effects of blockage by inhibitors that block the phosphorylation of IKK-β and inhibit production of proinflammatory cytokines. NF-κB = nuclear factor κ B; COVID-19 = coronavirus disease 2019; IKK-β = IκB kinase-β. Reproduced with permission from Ref. .
